ARHGAP26 (Rho GTPase activating protein 26)
Signalling relations curated in SPIKE. Organism: Homo sapiens.

- Member of: RhoGAPs (family)